Possible Homo sapiens genes, matched automatically to the figure's text: GPI, EEF1A2, GYPE

Caption: In normal state (left), the direct pathway facilitates movement by decreasing the tonic inhibition of basal ganglia outputs to the thalamus, while the indirect pathway suppresses movements by increasing the inhibitory pathway. Dopamine (DA) release in the dorsal striatum from the substantia nigra pars compacta induces an excitation in the direct pathway via activation of dopaminergic D1 receptors and an inhibition in the indirect pathway via D2 receptors, thereby facilitating movement. In Parkinson’s disease (right), degeneration of dopaminergic neurons from the substantia nigra pars reticulata induces hyperactivity in indirect pathway and reduces activity in the direct pathway. This imbalance results in inhibition of voluntary movement, likely by enhancing synchronous activity in downstream targets; abnormal activity of STN and GPi emerge, resulting in a high inhibition of thalamic activity. Adapted from ()Blue arrows: inhibitory projections; red arrows: excitatory projections; Grey arrows correspond to degeneration of dopaminergic output from the SNc.
Paper: Reorganization of striatal inhibitory microcircuits leads to pathological synchrony in the basal ganglia. Pauline Belujon, et al. Neuron. ;71(5):766-768. PMC3190228, F1
Pathway figure: Reorganization of striatal inhibitory microcircuits leads to pathological synchrony in the basal ganglia
